Glycine biosynthesis in Methanosphaera stadtmanae (strain ATCC 43021 / DSM 3091 / JCM 11832 / MCB-3)

Class: Amino-acid biosynthesis

Sub-pathway: glycine from L-serine
Step 1 of 1: Serine hydroxymethyltransferase, gene glyA (Msp_1475), UniProt Q2NEA8, EC 2.1.2.-
  5,10-methylenetetrahydromethanopterin + glycine + H2O = 5,6,7,8-tetrahydromethanopterin + L-serine [RHEA:47104]
  Cofactors: pyridoxal 5'-phosphate
  Location: Cytoplasm
  Evidence for the pathway: by sequence model
